Curated chemical-gene interactions, Comparative Toxicogenomics Database
Organism: Rattus norvegicus

The compound results in increased expression of mRNA:
- Aco1, Apex1, Atf3, Cct3, Cdk16, Cdk4, Cgrrf1, Cr1l, Cstb, Ctsd, Ddah1, Ddx21, Dkc1, Dut, Eef1g, Eef2, Eif4ebp1, Fam162a, Fkbp4, Gadd45a, Gclc, Grpel1, Gsr, Gss, Gsta2, H2ax, Hdc, Hmox1, Hsf1, Hspa9, Hspb1, Hspe1, Hsph1, Ide, Igfbp1, Lgals3, Mcm6, Myc, Nap1l1, Npm1, Odc1, Pcna, Phgdh, Psma1, Psma2, Psma4, Psma7, Psmb1, Psmb3, Psmb4, Psmb5, Psmc1, Psmc2, Psmc4, Psmc5, Psmd1, Ptp4a1, Rheb, Rpl10, Rpl10a, Rpl13, Rpl15, Rpl17, Rpl23, Rpl6, Rpl7a, Rpl8, Rps15a, Rps24, Rps27l, Rps3, Rps4x, Rps7, Rpsa, Selenow, Stmn1, Tat, Timm10b, Tuba1c, Tubb5, Vegfa (PMID 15890375)
- Abcb1b, Aif1, Akr7a3, Aldh1a1, Anxa2, Atp6v1d, Bax, Btg2, Ccnd1, Ccng1, Cdkn1a, Ces2, Cgref1, Cryab, Ctss, Cxcl10, Dcn, Ephx1, Gas6, Gdf15, Gsta5, Irf1, Mdm2, Mgmt, Nqo1, Nrg1, Rhob, Rps19, RT1-Bb, Serpina7, Sptan1, Tap1, Timp1, Tmsb10, Tyms, UGT1A7, Vim, Zmat3 (PMID 14600272)
- Aph1b, Btg3, Cyp2c12, Gria3, Igfbp2, Ints4, Lama5, Nhej1, Nrcam, Obp1f, Phlda3, Pln, Ptprv (PMID 22484513)
- Ces2c, Cyp1a1, Dmbt1, Plk2 (PMID 23052194)
- Pla2g2a, Pla2g4a (PMID 24835565)
- Gsta4 (PMID 9774145)

The compound results in decreased expression of mRNA:
- Ccnb1, Cdc20, Cdk1, Dpyd, Dusp6, Fn1, H2az1, Hmgb2, Igfbp3, Mt2, Nupr1, Obp3, Psma5, Pttg1, Rb1, Top2a, Tsc22d1, Xdh (PMID 15890375)
- Atp5mc1, Bhmt, Cyb5r3, Gls2, Gnmt, Mat1a, Mt1a, Mt2, Oat, Sds (PMID 14600272)
- Inmt, Nubpl, R3hdm2 (PMID 22484513)
- Gsta4 (PMID 9774145)

The compound results in increased expression of protein:
- Col6a1, Prdx6 (PMID 23692979)

The compound results in increased activity of protein:
- Cyp2e1, Gsta4 (PMID 9774145)

The compound results in increased mutagenesis of gene:
- Kras (PMID 18271921)

Interactions in context:
- ABCC2 protein affects the abundance of the compound metabolite (PMID 17724374)
- CYP2B1 protein results in increased activity of the compound (PMID 10799646)

Effects on cell and tissue processes:
- the compound results in increased DNA methylation, in Lung (PMID 1893372)
- the compound results in increased DNA methylation, in Nose (PMID 1893372)
- 4-phenylbutyl isothiocyanate inhibits the reaction [the compound results in increased DNA methylation], in Lung (PMID 1893372)
- 4-phenylbutyl isothiocyanate inhibits the reaction [the compound results in increased DNA methylation], in Nose (PMID 1893372)
- 6-phenylhexyl isothiocyanate inhibits the reaction [the compound results in increased DNA methylation], in Lung (PMID 1893372)
- 6-phenylhexyl isothiocyanate inhibits the reaction [the compound results in increased DNA methylation], in Nose (PMID 1893372)
- Carbon Monoxide inhibits the reaction [the compound results in increased DNA methylation], in Lung (PMID 1893372)
- Carbon Monoxide inhibits the reaction [the compound results in increased DNA methylation], in Nose (PMID 1893372)
- Glutathione inhibits the reaction [the compound results in increased DNA methylation], in Lung (PMID 1893372)
- Glutathione inhibits the reaction [the compound results in increased DNA methylation], in Nose (PMID 1893372)
- Metyrapone inhibits the reaction [the compound results in increased DNA methylation], in Lung (PMID 1893372)
- Metyrapone inhibits the reaction [the compound results in increased DNA methylation], in Nose (PMID 1893372)
- phenethyl isothiocyanate inhibits the reaction [the compound results in increased DNA methylation], in Lung (PMID 1893372)
- phenethyl isothiocyanate inhibits the reaction [the compound results in increased DNA methylation], in Nose (PMID 1893372)
- the compound results in increased positive regulation of phospholipase A2 activity, in Lung (PMID 24835565)
- [the compound results in increased positive regulation of phospholipase A2 activity] which results in decreased abundance of Phosphatidic Acids, in Lung (PMID 24835565)
- [the compound results in increased positive regulation of phospholipase A2 activity] which results in decreased abundance of Phosphatidylcholines, in Lung (PMID 24835565)
- [the compound results in increased positive regulation of phospholipase A2 activity] which results in decreased abundance of Phosphatidylethanolamines, in Lung (PMID 24835565)
- [the compound results in increased positive regulation of phospholipase A2 activity] which results in decreased abundance of Phosphatidylglycerols, in Lung (PMID 24835565)
- [the compound results in increased positive regulation of phospholipase A2 activity] which results in decreased abundance of Phosphatidylinositols, in Lung (PMID 24835565)
- [the compound results in increased positive regulation of phospholipase A2 activity] which results in decreased abundance of Phosphatidylserines, in Lung (PMID 24835565)
- [the compound results in increased positive regulation of phospholipase A2 activity] which results in increased abundance of Lysophosphatidylcholines, in Lung (PMID 24835565)
- the compound results in increased response to oxidative stress, in Brain, Microsomes (PMID 9774145)
- the compound results in increased response to oxidative stress, in Lung, Microsomes (PMID 9774145)
- the compound results in increased response to oxidative stress, in Liver, Microsomes (PMID 9774145)

Compound: 4-(N-methyl-N-nitrosamino)-1-(3-pyridyl)-1-butanone (MeSH C016583)
